Organism: Homo sapiens
Source: CollecTRI2
Regulator class: candidate transcription cofactor
Content: signed links from curated resources and from text mining of abstracts (ExTRI2); counts in brackets are statements of an increase or a decrease

Activated targets (30):
- ACACA (acetyl-CoA carboxylase alpha): ExTRI2; PMID 30948787
- APC (APC regulator of Wnt signaling pathway): ExTRI2 (3 up, 2 down); PMID 15355978, 28271271, 11487578, 34911816, 10698523
- BBC3 (BCL2 binding component 3): ExTRI2; PMID 17210684
- CCN4 (cellular communication network factor 4): ExTRI2; PMID 15885355
- CSRNP1 (cysteine and serine rich nuclear protein 1): ExTRI2 (3 up, 0 down); PMID 17726538, 11526492, 16243910, 23996749
- DCTN6 (dynactin subunit 6): ExTRI2; PMID 35748106
- EGFR (epidermal growth factor receptor): ExTRI2; PMID 32457491
- FABP4 (fatty acid binding protein 4): ExTRI2; PMID 19299626
- FGF18 (fibroblast growth factor 18): ExTRI2; PMID 28581440
- HIPK2 (homeodomain interacting protein kinase 2): ExTRI2; PMID 15526030
- HMGCS2 (3-hydroxy-3-methylglutaryl-CoA synthase 2): ExTRI2; PMID 34274945
- IFNG (interferon gamma): ExTRI2; PMID 36356835
- LEF1 (lymphoid enhancer binding factor 1): ExTRI2 (7 up, 1 down); PMID 10428961, 25866367, 11742004, 10318824, 10521419, 11336703
- MAP3K1 (mitogen-activated protein kinase kinase kinase 1): ExTRI2; PMID 11884395
- MAP3K4 (mitogen-activated protein kinase kinase kinase 4): ExTRI2; PMID 17726008
- MAPK14 (mitogen-activated protein kinase 14): ExTRI2; PMID 17720811
- MAPK8 (mitogen-activated protein kinase 8): ExTRI2 (17 up, 0 down); PMID 12878610, 12223491, 18316368, 15262978, 10575011, 11408485, 17187786, 26459629
- MYC (MYC proto-oncogene, bHLH transcription factor): ExTRI2 (3 up, 1 down); PMID 30451837, 19131971, 28731177, 30809100, 15665292, 35748106
- PPARA (peroxisome proliferator activated receptor alpha): ExTRI2; PMID 19299626
- PRG4 (proteoglycan 4): ExTRI2; PMID 30070692
- PRKAA1 (protein kinase AMP-activated catalytic subunit alpha 1): ExTRI2 (5 up, 0 down); PMID 37144221, 29480489, 30948787
- PRKAB1 (protein kinase AMP-activated non-catalytic subunit beta 1): ExTRI2; PMID 28253973
- SLC1A6 (solute carrier family 1 member 6): ExTRI2 (2 up, 0 down); PMID 30537735
- SREBF1 (sterol regulatory element binding transcription factor 1): ExTRI2; PMID 30948787
- TGFB1 (transforming growth factor beta 1): ExTRI2; PMID 11438668
- TGIF1 (TGFB induced factor homeobox 1): ExTRI2; PMID 26522669
- TIAM1 (TIAM Rac1 associated GEF 1): ExTRI2; PMID 33225507
- TNF (tumor necrosis factor): ExTRI2; PMID 30954225
- TP53 (tumor protein p53): ExTRI2 (16 up, 0 down); PMID 23588680, 19513548, 17210684, 19731416, 21057547, 23826318
- ZBED3 (zinc finger BED-type containing 3): ExTRI2; PMID 28431932

Repressed targets (44):
- FRAT1 (FRAT regulator of Wnt signaling pathway 1): ExTRI2; PMID 10862053
- SMAD7 (SMAD family member 7): ExTRI2; PMID 16601693
- AKT1 (AKT serine/threonine kinase 1): ExTRI2 (0 up, 4 down); PMID 17934337, 28693262
- ENC1 (ectodermal-neural cortex 1): ExTRI2; PMID 11691783
- KIT (KIT proto-oncogene, receptor tyrosine kinase): ExTRI2; PMID 31907221
- KRT18 (keratin 18): ExTRI2; PMID 20008139
- TWIST1 (twist family bHLH transcription factor 1): ExTRI2; PMID 22203675
- CASP3 (caspase 3): ExTRI2; PMID 32092441
- LDHA (lactate dehydrogenase A): ExTRI2; PMID 34743698
- MTOR (mechanistic target of rapamycin kinase): ExTRI2; PMID 37759479, 28693262
- TCF7L2 (transcription factor 7 like 2): ExTRI2 (0 up, 14 down); PMID 20122174, 17768662
- CTNNB1 (catenin beta 1): ExTRI2 (20 up, 69 down); PMID 12569091, 11487578, 30238564, 27063176, 20858899, 20122174, 12421363, 30417576 and 81 more
- WNT1 (Wnt family member 1): ExTRI2 (1 up, 1 down); PMID 34965835
- AXIN2 (axin 2): ExTRI2; PMID 25866367, 29387236
- DPYSL2 (dihydropyrimidinase like 2): ExTRI2; PMID 21940452
- BCL2 (BCL2 apoptosis regulator): ExTRI2 (1 up, 1 down); PMID 28693262, 32092441
- IL6 (interleukin 6): ExTRI2 (1 up, 1 down); PMID 30954225
- TNFRSF11B (TNF receptor superfamily member 11b): ExTRI2; PMID 32821442
- GLUL (glutamate-ammonia ligase): ExTRI2; PMID 16964294
- AR (androgen receptor): ExTRI2; PMID 15361837
- BAX (BCL2 associated X, apoptosis regulator): ExTRI2; PMID 32092441
- HNF4A (hepatocyte nuclear factor 4 alpha): ExTRI2; PMID 10581160, 20858899
- KRT19 (keratin 19): ExTRI2; PMID 20008139
- TCF4 (transcription factor 4): ExTRI2 (0 up, 5 down); PMID 20719112, 10023673, 25866367, 27430592
- LGR5 (leucine rich repeat containing G protein-coupled receptor 5): ExTRI2 (0 up, 2 down); PMID 25866367, 16964294
- APCDD1 (APC down-regulated 1): ExTRI2; PMID 12384519
- KRT8 (keratin 8): ExTRI2; PMID 20008139
- NFE2L2 (NFE2 like bZIP transcription factor 2): ExTRI2 (0 up, 2 down); PMID 25336178
- TXK (TXK tyrosine kinase): ExTRI2; PMID 31907221
- MMP7 (matrix metallopeptidase 7): ExTRI2 (2 up, 6 down); PMID 27063176, 27430592, 30111415
- PITX2 (paired like homeodomain 2): ExTRI2; PMID 17404238
- GSK3B (glycogen synthase kinase 3 beta): ExTRI2 (2 up, 2 down); PMID 10490650, 35260764, 21912861, 37548359
- SMAD3 (SMAD family member 3): ExTRI2 (1 up, 1 down); PMID 11438668, 18172167
- ADAMTS5 (ADAM metallopeptidase with thrombospondin type 1 motif 5): ExTRI2; PMID 30070692
- SNAI1 (snail family transcriptional repressor 1): ExTRI2 (0 up, 2 down); PMID 22203675, 32269738
- PKP3 (plakophilin 3): ExTRI2; PMID 34058472
- CCND1 (cyclin D1): ExTRI2 (2 up, 2 down); PMID 11739413, 15116100, 23483581, 10318916, 19513548, 15665292, 29387236
- VEGFA (vascular endothelial growth factor A): ExTRI2; PMID 27430592
- DVL1 (dishevelled segment polarity protein 1): ExTRI2; PMID 16443747
- FGFR1 (fibroblast growth factor receptor 1): ExTRI2; PMID 30070692
- CCND2 (cyclin D2): ExTRI2; PMID 17404238
- CDH2 (cadherin 2): ExTRI2; PMID 32269738
- VIM (vimentin): ExTRI2; PMID 32269738
- MMP9 (matrix metallopeptidase 9): ExTRI2 (1 up, 6 down); PMID 27063176, 27430592, 30111415

Targets with no sign in the literature, given a positive sign by the database's default rules (9):
- CDKN1A (cyclin dependent kinase inhibitor 1A): ExTRI2; PMID 19513548
- PROS1 (protein S): ExTRI2; PMID 32092441
- ABRA (actin binding Rho activating protein): ExTRI2; PMID 16243910
- VCAM1 (vascular cell adhesion molecule 1): ExTRI2; PMID 18951693
- LRP6 (LDL receptor related protein 6): ExTRI2; PMID 19293931
- PRKAA2 (protein kinase AMP-activated catalytic subunit alpha 2): ExTRI2; PMID 35087668
- AIDA (axin interactor, dorsalization associated): ExTRI2; PMID 36184552
- YAP1 (Yes1 associated transcriptional regulator): ExTRI2; PMID 35921500
- TNKS (tankyrase): ExTRI2; PMID 27594684

Regulator: AXIN1 (axin 1)
